Type: protein
Organism: Homo sapiens

Targets:
[this protein] up-regulates the quantity of U1 snRNP complex (complex) by relocalization. PMID 9670026
[this protein] up-regulates the quantity of U2 snRNP complex (complex) by relocalization. PMID 9670026
[this protein] up-regulates the quantity of U4/U6.U5 snRNP complex (complex) by relocalization. PMID 9670026

Regulator: SNUPN
Identifier: O95149
Protein name: Snurportin-1